Equation: ATP + H2O + 4 H(+)(in) = ADP + phosphate + 5 H(+)(out)
Left side:
- ATP [ATP(4−)]: CHEBI:30616; formula C10H12N5O13P3, charge -4; SMILES Nc1ncnc2c1ncn2[C@@H]1O[C@H](COP(=O)([O-])OP(=O)([O-])OP(=O)([O-])[O-])[C@@H](O)[C@H]1O
- H2O [water]: CHEBI:15377; formula H2O, charge 0; SMILES O
- 4 x H(+) [hydron] (inside): CHEBI:15378; formula H, charge 1; SMILES [H+]
Right side:
- ADP [ADP(3−)]: CHEBI:456216; formula C10H12N5O10P2, charge -3; SMILES Nc1ncnc2c1ncn2[C@@H]1O[C@H](COP(=O)([O-])OP(=O)([O-])[O-])[C@@H](O)[C@H]1O
- phosphate [hydrogenphosphate]: CHEBI:43474; formula HO4P, charge -2; SMILES O=P([O-])([O-])O
- 5 x H(+) [hydron] (outside): CHEBI:15378; formula H, charge 1; SMILES [H+]
Reaction SMILES (left to right): NC1=NC=NC2=C1N=CN2[C@@H]1O[C@H](COP(=O)([O-])OP(=O)([O-])OP(=O)([O-])[O-])[C@@H](O)[C@H]1O.[H]O[H].[H+].[H+].[H+].[H+]>>NC1=NC=NC2=C1N=CN2[C@@H]1O[C@H](COP(=O)([O-])OP(=O)([O-])[O-])[C@@H](O)[C@H]1O.O=P([O-])([O-])O.[H+].[H+].[H+].[H+].[H+]
Status: approved, transport across a membrane, chemically balanced.

- Clostridium botulinum (strain Eklund 17B / Type B): atpA (B2TJZ8; by sequence model); atpD (B2TK00; by sequence model); atpA (B2TP91; by sequence model)
- Clostridium botulinum (strain Hall / ATCC 3502 / NCTC 13319 / Type A): atpA (A5HY50; by sequence model); atpD (A5HY52; by sequence model); atpA (A5I557; by sequence model)
- Clostridium botulinum (strain Kyoto / Type A2): atpA (C1FQP3; by sequence model); atpD (C1FQP5; by sequence model)
- Clostridium botulinum (strain Langeland / NCTC 10281 / Type F): atpA (A7G9Q7; by sequence model); atpD (A7G9Q9; by sequence model); atpA (A7GGL4; by sequence model)
- Clostridium botulinum (strain Loch Maree / Type A3): atpA (B1KSS6; by sequence model); atpD (B1KSS8; by sequence model); atpA (B1KXT6; by sequence model)
- Clostridium botulinum (strain Okra / Type B1): atpA (B1IE32; by sequence model); atpD (B1IE34; by sequence model); atpA (B1IJM8; by sequence model)
- Clostridium kluyveri (strain ATCC 8527 / DSM 555 / NBRC 12016 / NCIMB 10680 / K1): atpD (A5N3H7; by sequence model); atpA (A5N3H9; by sequence model)
- Clostridium kluyveri (strain NBRC 12016): atpA (B9DX63; by sequence model)
- Clostridium novyi (strain NT): atpA (A0PZC6; by sequence model); atpD (A0Q2Z4; by sequence model); atpA (A0Q2Z6; by sequence model)
- Clostridium perfringens (strain 13 / Type A): atpA (Q8XID2; by sequence model); atpD (Q8XID4; by sequence model); atpA (Q8XJW5; by sequence model)
- Clostridium perfringens (strain ATCC 13124 / DSM 756 / JCM 1290 / NCIMB 6125 / NCTC 8237 / Type A): atpA (Q0TNC2; by sequence model); atpD (Q0TNC4; by sequence model); atpA (Q0TPW7; by sequence model)
- Clostridium perfringens (strain SM101 / Type A): atpA (Q0SQZ3; by sequence model); atpD (Q0SQZ5; by sequence model); atpA (Q0SSI2; by sequence model)
- Clostridium tetani (strain Massachusetts / E88): atpA2 (Q891P1; by sequence model); atpA1 (Q896K4; by sequence model)
- Cocos nucifera (Coconut palm): atpB (Q7HHW4; by sequence model)
- Coffea arabica (Arabian coffee): atpA (A0A320; by sequence model); atpB (A0A342; by sequence model)
- Colwellia psychrerythraea (strain 34H / ATCC BAA-681) (Vibrio psychroerythus): atpD (Q48AW0; by sequence model); atpA (Q48AW2; by sequence model)
- Convallaria majalis (Lily of the valley): atpB (Q9TMU1; by sequence model)
- Convolvulus arvensis (Field bindweed) (Strophocaulos arvensis): atpB (Q8MBM3; by sequence model)
- Coprothermobacter proteolyticus (strain ATCC 35245 / DSM 5265 / OCM 4 / BT): atpD (B5Y831; by sequence model)
- Corynebacterium aurimucosum (strain ATCC 700975 / DSM 44827 / CIP 107346 / CN-1) (Corynebacterium nigricans): atpA (C3PFR3; by sequence model); atpD (C3PFR5; by sequence model)
- Corynebacterium diphtheriae (strain ATCC 700971 / NCTC 13129 / Biotype gravis): atpD (Q6NHS9; by sequence model); atpA (Q6NHT1; by sequence model)
- Corynebacterium efficiens (strain DSM 44549 / YS-314 / AJ 12310 / JCM 11189 / NBRC 100395): atpD (Q8FQ20; by sequence model); atpA (Q8FQ22; by sequence model)
- Corynebacterium glutamicum (strain ATCC 13032 / DSM 20300 / JCM 1318 / BCRC 11384 / CCUG 27702 / LMG 3730 / NBRC 12168 / NCIMB 10025 / NRRL B-2784 / 534): atpD (P42464; by sequence model); atpA (Q79VG7; by sequence model)
- Corynebacterium glutamicum (strain R): atpA (A4QDH1; by sequence model); atpD (A4QDH3; by sequence model)
- Corynebacterium jeikeium (strain K411): atpA (Q4JUJ8; by sequence model); atpD (Q4JUK0; by sequence model)
- Corynebacterium kroppenstedtii (strain DSM 44385 / JCM 11950 / CIP 105744 / CCUG 35717): atpD (C4LJL4; by sequence model)
- Corynebacterium urealyticum (strain ATCC 43042 / DSM 7109): atpA (B1VFY5; by sequence model); atpD (B1VFY7; by sequence model)
- Coxiella burnetii (strain CbuG_Q212) (Coxiella burnetii (strain Q212)): atpA (B6J2D8; by sequence model)
- Coxiella burnetii (strain CbuK_Q154) (Coxiella burnetii (strain Q154)): atpA (B6J961; by sequence model)
- Coxiella burnetii (strain Dugway 5J108-111): atpD (A9KBF7; by sequence model); atpA (A9KBF9; by sequence model)
- Coxiella burnetii (strain RSA 331 / Henzerling II): atpA (A9NBC8; by sequence model); atpD (A9NBD0; by sequence model)
- Coxiella burnetii (strain RSA 493 / Nine Mile phase I): atpD (Q83AF5; by sequence model); atpA (Q83AF7; by sequence model)
- Cressa truxillensis (Spreading alkaliweed) (Cressa cretica var. truxillensis): atpB (Q8MBK3; by sequence model)
- Cronobacter sakazakii (strain ATCC BAA-894) (Enterobacter sakazakii): atpD (A7MMW9; by sequence model); atpA (A7MMX1; by sequence model)
- Crucihimalaya wallichii (Rock-cress) (Arabidopsis campestris): atpA (A4QKR6; by sequence model); atpB (A4QKT8; by sequence model)
- Cucumis sativus (Cucumber): atpA (Q2QDA3; by sequence model); atpB (Q4VZI5; by sequence model)
- Cupriavidus metallidurans (strain ATCC 43123 / DSM 2839 / NBRC 102507 / CH34) (Ralstonia metallidurans): atpA (Q1LHK8; by sequence model); atpD (Q1LHL0; by sequence model)
- Cupriavidus necator (strain ATCC 17699 / DSM 428 / KCTC 22496 / NCIMB 10442 / H16 / Stanier 337) (Ralstonia eutropha): atpA (Q0K5M5; by sequence model); atpD (Q0K5M7; by sequence model)
- Cupriavidus pinatubonensis (strain JMP 134 / LMG 1197) (Cupriavidus necator (strain JMP 134)): atpA (Q46VX8; by sequence model); atpD (Q46VY0; by sequence model)
- Cupriavidus taiwanensis (strain DSM 17343 / BCRC 17206 / CCUG 44338 / CIP 107171 / LMG 19424 / R1) (Ralstonia taiwanensis (strain LMG 19424)): atpD (B3R7L5; by sequence model)
- Cuscuta exaltata (Tall dodder): atpA (A8W3A9; by sequence model); atpB (A8W3D7; by sequence model)
- Cuscuta gronovii (Common dodder) (Epithymum gronovii): atpA (A7M8Y9; by sequence model); atpB (Q8MBG3)
- Cuscuta japonica (Japanese dodder): atpB (Q8MBG0)
- Cuscuta obtusiflora (Peruvian dodder): atpA (A8W3H5; by sequence model); atpB (A8W3J1; by sequence model)
- Cuscuta pentagona (Five-angled dodder): atpB (Q8MBG5)
- Cuscuta reflexa (Southern Asian dodder): atpA (A7M951; by sequence model); atpB (P30399; by sequence model)
- Cuscuta sandwichiana (Hawaiian dodder) (Grammica sandwichiana): atpB (Q8MBG4)
- Cutibacterium acnes (strain DSM 16379 / KPA171202) (Propionibacterium acnes): atpA (Q6A8C5; by sequence model); atpD (Q6A8C7; by sequence model)
- Cyanidioschyzon merolae (strain NIES-3377 / 10D) (Unicellular red alga): atpA (Q85FQ8; by sequence model); atpB (Q85FT2; by sequence model)
- Cyanidium caldarium (Red alga): (P48414); atpA (Q9TM26; by sequence model); atpB (Q9TM41; by sequence model)
- Cyanophora paradoxa: atpA (P48080; by sequence model); atpB (P48081; by sequence model)
- Cyanothece sp. (strain PCC 7425 / ATCC 29141): atpD (B8HP55; by sequence model); atpA (B8HPK1; by sequence model)
- Cycas taitungensis (Prince sago) (Cycas taiwaniana): atpA (A6H5F1; by sequence model); atpB (A6H5I4; by sequence model)
- Cyprinus carpio (Common carp): ATP5F1B (Q9PTY0; physiological direction right-to-left; by similarity)
- Cytobacillus firmus (Bacillus firmus): atpD (P25075; by sequence model)
- Cytophaga hutchinsonii (strain ATCC 33406 / DSM 1761 / CIP 103989 / NBRC 15051 / NCIMB 9469 / D465): atpD (Q11Y90; by sequence model); atpA (Q11YP1; by sequence model)
- Daucus carota (Wild carrot): (P09469); ATPB (P37399); atpB (Q0G9V5; by sequence model); atpA (Q0G9X7; by sequence model)
- Dechloromonas aromatica (strain RCB): atpD (Q477Z1; by sequence model); atpA (Q477Z3; by sequence model)
- Dehalococcoides mccartyi (strain ATCC BAA-2100 / JCM 16839 / KCTC 5957 / BAV1): atpA (A5FRQ3; by sequence model); atpD (A5FRQ5; by sequence model)
- Dehalococcoides mccartyi (strain ATCC BAA-2266 / KCTC 15142 / 195) (Dehalococcoides ethenogenes (strain 195)): atpD (Q3Z8Z2; by sequence model); atpA (Q3Z8Z4; by sequence model)
- Dehalococcoides mccartyi (strain CBDB1): atpD (Q3ZZT7; by sequence model); atpA (Q3ZZT9; by sequence model)
- Deinococcus deserti (strain DSM 17065 / CIP 109153 / LMG 22923 / VCD115): atpA (C1CXU3; by sequence model)
- Deinococcus geothermalis (strain DSM 11300 / CIP 105573 / AG-3a): atpA (Q1IWP3; by sequence model)
- Deinococcus radiodurans (strain ATCC 13939 / DSM 20539 / JCM 16871 / CCUG 27074 / LMG 4051 / NBRC 15346 / NCIMB 9279 / VKM B-1422 / R1): atpA (Q9RWG8)
- Delftia acidovorans (strain DSM 14801 / SPH-1): atpA (A9BPU5; by sequence model); atpD (A9BPU7; by sequence model)
- Dennstaedtia punctilobula (Hay-scented fern) (Nephrodium punctilobum): atpB (O03068; by sequence model)
- Desulfatibacillum aliphaticivorans: atpD (B8FGT4; by sequence model); atpA (B8FGT6; by sequence model)
- Desulfitobacterium hafniense (strain DSM 10664 / DCB-2): atpD (B8FZ34; by sequence model); atpA (B8FZ36; by sequence model)
- Desulfitobacterium hafniense (strain Y51): atpA (Q24MN9; by sequence model); atpD (Q24MP1; by sequence model)
- Desulforamulus reducens (strain ATCC BAA-1160 / DSM 100696 / MI-1) (Desulfotomaculum reducens): atpD (A4J999; by sequence model); atpA (A4J9A1; by sequence model)
- Desulforudis audaxviator (strain MP104C): atpD (B1I6J7; by sequence model); atpA (B1I6J9; by sequence model)
- Desulfosudis oleivorans (strain DSM 6200 / JCM 39069 / Hxd3) (Desulfococcus oleovorans): atpA (A8ZU99; by sequence model); atpD (A8ZUA1; by sequence model)
- Desulfotalea psychrophila (strain LSv54 / DSM 12343): atpD (Q6AQ10; by sequence model); atpA (Q6AQ12; by sequence model)
- Desulfovibrio desulfuricans (strain ATCC 27774 / DSM 6949 / MB): atpA (B8J437; by sequence model); atpD (B8J439; by sequence model)
- Desulfurococcus sp. (strain SY): atpA (O06504; by sequence model)
- Dichelobacter nodosus (strain VCS1703A): atpA (A5EXJ7; by sequence model); atpD (A5EXL4; by sequence model)
- Dicksonia antarctica (Australian tree fern): atpB (O03067; by sequence model)
- Dictyoglomus thermophilum (strain ATCC 35947 / DSM 3960 / H-6-12): atpD (B5YBP8; by sequence model); atpA (B5YBQ0; by sequence model)
- Dictyoglomus turgidum (strain DSM 6724 / Z-1310): atpD (B8DYT0; by sequence model); atpA (B8DYT2; by sequence model)
- Dictyostelium discoideum (Social amoeba): vatA (P54647); atp5f1b (Q55CS9; physiological direction right-to-left; by similarity)
- Dictyota dichotoma: atpB (P30158; by sequence model)
- Dinoroseobacter shibae (strain DSM 16493 / NCIMB 14021 / DFL 12): atpD2 (A8LJR4; by sequence model); atpA2 (A8LJR6; by sequence model); atpD1 (A8LN39; by sequence model); atpA1 (A8LN46; by sequence model)
- Dioscorea elephantipes (Elephant's foot yam) (Testudinaria elephantipes): atpA (A6MMJ2; by sequence model); atpB (A6MML4; by sequence model)
- Draba nemorosa (Woodland whitlowgrass): atpA (A4QL04; by sequence model); atpB (A4QL26; by sequence model)
- Drimys granadensis: atpB (Q06GZ0; by sequence model); atpA (Q06H12; by sequence model)
- Drosophila melanogaster (Fruit fly): Vha68-1 (P48602; by similarity); ATPsynbeta (Q05825); Vha68-2 (Q27331; by similarity)
- Drosophila virilis (Fruit fly): ATPsynbeta (Q24751; by sequence model)
- Ectopseudomonas mendocina (strain ymp) (Pseudomonas mendocina): atpD (A4Y187; by sequence model); atpA (A4Y189; by sequence model)
- Edwardsiella ictaluri (strain 93-146): atpA (C5BF38; by sequence model); atpD (C5BF40; by sequence model)
- Ehrlichia canis (strain Jake): atpD (Q3YS09; by sequence model); atpA (Q3YT21; by sequence model)
- Ehrlichia chaffeensis (strain ATCC CRL-10679 / Arkansas): atpD (Q2GGP9; by sequence model); atpA (Q2GHX3; by sequence model)
- Ehrlichia ruminantium (strain Gardel): atpA (Q5FF66; by sequence model); atpD (Q5FGY3; by sequence model)
- Ehrlichia ruminantium (strain Welgevonden): atpD (Q5HB71; by sequence model); atpA (Q5HC95; by sequence model)
- Ehrlichia sennetsu (strain ATCC VR-367 / Miyayama) (Neorickettsia sennetsu): atpD (Q2GD08; by sequence model); atpA (Q2GER5; by sequence model)
- Elaeis oleifera (American oil palm) (Corozo oleifera): atpB (Q9BA69; by sequence model)
- Elusimicrobium minutum (strain Pei191): atpA (B2KEX0; by sequence model)
- Emiliania huxleyi (Coccolithophore) (Pontosphaera huxleyi): atpA (Q4G397; by sequence model); atpB (Q4G3C8; by sequence model)
- Encephalitozoon cuniculi (strain GB-M1) (Microsporidian parasite): VMA1 (Q8SQU9; by similarity)
- Enterobacter sp. (strain 638): atpA (A4WGF3; by sequence model); atpD (A4WGF5; by sequence model)
- Enterococcus faecalis (strain ATCC 700802 / V583): atpA (Q831A3; by sequence model); atpD (Q831A5; by sequence model); atpA (Q834X9; by sequence model)
- Enterococcus hirae (strain ATCC 9790 / DSM 20160 / JCM 8729 / LMG 6399 / NBRC 3181 / NCIMB 6459 / NCDO 1258 / NCTC 12367 / WDCM 00089 / R): atpA (P26679; by sequence model); atpD (P43451; by sequence model)
- Equisetum arvense (Field horsetail) (Common horsetail): atpB (O03069; by sequence model); (Q04236; by sequence model); (Q04238; by sequence model)
- Eremothecium gossypii (strain ATCC 10895 / CBS 109.51 / FGSC 9923 / NRRL Y-1056) (Yeast) (Ashbya gossypii): VMA1 (Q9UVJ8; by similarity)
- Erwinia tasmaniensis (strain DSM 17950 / CFBP 7177 / CIP 109463 / NCPPB 4357 / Et1/99): atpD (B2VCA4; by sequence model); atpA (B2VCA6; by sequence model)
- Erythrobacter litoralis (strain HTCC2594): atpD (Q2N8Z2; by sequence model); atpA (Q2N8Z5; by sequence model)
- Escherichia coli (strain 55989 / EAEC): atpD (B7L882; by sequence model); atpA (B7L884; by sequence model)
- Escherichia coli (strain ATCC 8739 / DSM 1576 / NBRC 3972 / NCIMB 8545 / WDCM 00012 / Crooks): atpA (B1IX04; by sequence model); atpD (B1IX06; by sequence model)
- Escherichia coli (strain K12 / DH10B): atpD (B1X9W0; by sequence model); atpA (B1X9W2; by sequence model)
- Escherichia coli (strain K12 / MC4100 / BW2952): atpD (C4ZZ10; by sequence model); atpA (C4ZZ12; by sequence model)
- Escherichia coli (strain K12): atpA (P0ABB0; by sequence model); atpD (P0ABB4; by sequence model); fliI (P52612; by sequence model)
- Escherichia coli (strain SE11): atpD (B6I3W9; by sequence model); atpA (B6I3X1; by sequence model)
- Escherichia coli (strain SMS-3-5 / SECEC): atpD (B1LL59; by sequence model); atpA (B1LL61; by sequence model)
- Escherichia coli (strain UTI89 / UPEC): atpA (Q1R4K0; by sequence model); atpD (Q1R4K2; by sequence model)
- Escherichia coli O127:H6 (strain E2348/69 / EPEC): atpD (B7UMJ7; by sequence model); atpA (B7UMJ9; by sequence model)
- Escherichia coli O139:H28 (strain E24377A / ETEC): atpD (A7ZTU4; by sequence model); atpA (A7ZTU6; by sequence model)
- Escherichia coli O157:H7: atpA (P0ABB2; by sequence model); atpD (P0ABB6; by sequence model)
- Escherichia coli O157:H7 (strain EC4115 / EHEC): atpD (B5YXD6; by sequence model); atpA (B5YXD8; by sequence model)
- Escherichia coli O17:K52:H18 (strain UMN026 / ExPEC): atpD (B7NF48; by sequence model); atpA (B7NF50; by sequence model)
- Escherichia coli O1:K1 / APEC: atpD (A1AHR4; by sequence model)
- Escherichia coli O45:K1 (strain S88 / ExPEC): atpD (B7MGF2; by sequence model); atpA (B7MGF4; by sequence model)
- Escherichia coli O6:H1 (strain CFT073 / ATCC 700928 / UPEC): atpA (P0ABB1; by sequence model); atpD (P0ABB5; by sequence model)
- Escherichia coli O6:K15:H31 (strain 536 / UPEC): atpA (Q0TAX5; by sequence model); atpD (Q0TAX7; by sequence model)
- Escherichia coli O7:K1 (strain IAI39 / ExPEC): atpD (B7NR34; by sequence model); atpA (B7NR36; by sequence model)
- Escherichia coli O8 (strain IAI1): atpD (B7M588; by sequence model); atpA (B7M590; by sequence model)
- Escherichia coli O81 (strain ED1a): atpD (B7N2H1; by sequence model); atpA (B7N2H3; by sequence model)
- Escherichia coli O9:H4 (strain HS): atpD (A8A6J5; by sequence model); atpA (A8A6J7; by sequence model)
- Escherichia fergusonii (strain ATCC 35469 / DSM 13698 / CCUG 18766 / IAM 14443 / JCM 21226 / LMG 7866 / NBRC 102419 / NCTC 12128 / CDC 0568-73): atpD (B7LK77; by sequence model); atpA (B7LK79; by sequence model)
- Eucalyptus globulus subsp. globulus (Tasmanian blue gum): atpB (Q49KZ1; by sequence model); atpA (Q49L13; by sequence model)
- Eucomis bicolor (King's flower) (Pineapple lily): atpB (Q85V44; by sequence model)
- Eucomis montana (Pineapple lily): atpB (Q85V45; by sequence model)
- Euglena gracilis: atpA (P30392; by sequence model); atpB (P31476; by sequence model)
- Exiguobacterium artemiae (strain DSM 17290 / CCUG 55495 / CIP 109462 / JCM 13490 / 255-15) (Exiguobacterium sibiricum): atpA (B1YMR6; by sequence model)
- Exiguobacterium sp. (strain ATCC BAA-1283 / AT1b): atpA (C4KYS5; by sequence model)
- Fervidobacterium islandicum: atpD (O50341; by sequence model)
- Fervidobacterium nodosum (strain ATCC 35602 / DSM 5306 / Rt17-B1): atpD (A7HJV7; by sequence model); atpA (A7HJV9; by sequence model)
- Flavobacterium johnsoniae (strain ATCC 17061 / DSM 2064 / JCM 8514 / BCRC 14874 / CCUG 350202 / NBRC 14942 / NCIMB 11054 / UW101) (Cytophaga johnsonae): atpA (A5FL34; by sequence model); atpD (A5FLS1; by sequence model)
- Flavobacterium psychrophilum (strain ATCC 49511 / DSM 21280 / CIP 103535 / JIP02/86): atpD (A6GVV9; by sequence model); atpA (A6H2D7; by sequence model)
- Francisella philomiragia subsp. philomiragia (strain ATCC 25017 / CCUG 19701 / FSC 153 / O#319-036): atpA (B0TWS5; by sequence model); atpD (B0TWS7; by sequence model)
- Francisella tularensis subsp. holarctica (strain FTNF002-00 / FTA): atpD (A7NEH4; by sequence model); atpA (A7NEH6; by sequence model)
- Francisella tularensis subsp. holarctica (strain LVS): atpA (Q2A1I0; by sequence model); atpD (Q2A1I2; by sequence model)
- Francisella tularensis subsp. holarctica (strain OSU18): atpA (Q0BK82; by sequence model); atpD (Q0BK84; by sequence model)
- Francisella tularensis subsp. mediasiatica (strain FSC147): atpA (B2SEX9; by sequence model); atpD (B2SEY1; by sequence model)
- Francisella tularensis subsp. novicida (strain ATCC 15482 / CCUG 33449 / U112): atpD (A0Q8D9; by sequence model); atpA (A0Q8E1; by sequence model)
- Francisella tularensis subsp. tularensis (strain FSC 198): atpD (Q14K06; by sequence model); atpA (Q14K08; by sequence model)
- Francisella tularensis subsp. tularensis (strain SCHU S4 / Schu 4): atpD (Q5NIK3; by sequence model); atpA (Q5NIK5; by sequence model)
- Francisella tularensis subsp. tularensis (strain WY96-3418): atpA (A4IW22; by sequence model); atpD (A4IW24; by sequence model)
- Frankia alni (strain DSM 45986 / CECT 9034 / ACN14a): atpA (Q0RDB2; by sequence model); atpD (Q0RDB4; by sequence model)
- Frankia casuarinae (strain DSM 45818 / CECT 9043 / HFP020203 / CcI3): atpA (Q2J6N1; by sequence model); atpD (Q2J6N3; by sequence model)
- Fucus vesiculosus (Bladder wrack): atpB (Q2PQH4; by sequence model)
- Fusobacterium nucleatum subsp. nucleatum (strain ATCC 25586 / DSM 15643 / BCRC 10681 / CIP 101130 / JCM 8532 / KCTC 2640 / LMG 13131 / VPI 4355): atpA (Q8RGE0; by sequence model); atpD (Q8RGE2; by sequence model)
- Galbulimima belgraveana (Northern pigeonberry ash) (Eupomatia belgraveana): atpB (Q9MRI8; by sequence model)
- Galdieria sulphuraria (Red alga): atpA (P35009; by sequence model); atpB (Q08807; by sequence model)
- Gallus gallus (Chicken): ATP5F1B (Q5ZLC5; physiological direction right-to-left; by similarity); ATP6V1A (Q90647; by similarity)
- Geobacillus kaustophilus (strain HTA426): atpA (Q5KUJ1; by sequence model); atpD (Q5KUJ3; by sequence model)
- Geobacillus sp. (strain WCH70): atpD (C5D990; by sequence model); atpA (C5D992; by sequence model)
- Geobacillus stearothermophilus (Bacillus stearothermophilus): atpA (P42005; by sequence model); atpD (P42006; by sequence model)
- Geobacillus thermodenitrificans (strain NG80-2): atpD (A4ITI9; by sequence model); atpA (A4ITJ1; by sequence model)
- Geobacillus thermoleovorans (Bacillus thermoleovorans): atpD (Q9LA80; by sequence model)
- Geobacter metallireducens (strain ATCC 53774 / DSM 7210 / GS-15): atpA (Q39Q54; by sequence model); atpD (Q39Q56; by sequence model)
- Geobacter sp. (strain M21): atpD (C6E9F1; by sequence model); atpA (C6E9F3; by sequence model)
- Geobacter sulfurreducens (strain ATCC 51573 / DSM 12127 / PCA): atpD (Q74GY0; by sequence model); atpA (Q74GY2; by sequence model)
- Geotalea daltonii (strain DSM 22248 / JCM 15807 / FRC-32) (Geobacter daltonii): atpD (B9LZ84; by sequence model); atpA (B9LZ86; by sequence model)
- Geotalea uraniireducens (strain Rf4) (Geobacter uraniireducens): atpA (A5G9D6; by sequence model); atpD (A5G9D8; by sequence model)
- Gillisella ampelina (strain ATCC BAA-846 / DSM 112012 / S4) (Agrobacterium vitis): atpA (B9JTR4; by sequence model)
- Glaesserella parasuis serovar 5 (strain SH0165) (Haemophilus parasuis): atpA (B8F772; by sequence model); atpD (B8F774; by sequence model)
- Gloeobacter violaceus (strain ATCC 29082 / PCC 7421): atpA (Q7NCS3; by sequence model); atpD (Q7NHG7; by sequence model)
- Gloeothece citriformis (strain PCC 7424) (Cyanothece sp. (strain PCC 7424)): atpD (B7KGV4; by sequence model); atpA (B7KKR4; by sequence model)
- Gluconacetobacter diazotrophicus (strain ATCC 49037 / DSM 5601 / CCUG 37298 / CIP 103539 / LMG 7603 / PAl5): atpA (A9H9A4; by sequence model); atpD (A9H9A8; by sequence model)
- Gluconobacter oxydans (strain 621H) (Gluconobacter suboxydans): atpA2 (Q5FNY6; by sequence model); atpD2 (Q5FNZ3; by sequence model); atpD1 (Q5FRC5; by sequence model); atpA1 (Q5FRC7; by sequence model)
- Glycine max (Soybean) (Glycine hispida): atpA (Q2PMS8; by sequence model); atpB (Q2PMV0; by sequence model)
- Gnetum parvifolium (Small-leaved jointfir) (Gnetum scandens var. parvifolium): atpA (A6BM08; by sequence model); atpB (A6BM09; by sequence model)
- Gossypium barbadense (Sea Island cotton) (Hibiscus barbadensis): atpA (A0ZZ20; by sequence model); atpB (A0ZZ42; by sequence model)
- Gossypium hirsutum (Upland cotton) (Gossypium mexicanum): CVA69.24 (P31405); atpA (Q2L8Z1; by sequence model); atpB (Q2L917; by sequence model)
- Gracilaria tenuistipitata var. liui (Red alga): atpA (Q6B8Q8; by sequence model); atpB (Q6B8S4; by sequence model)
- Granulibacter bethesdensis (strain ATCC BAA-1260 / CGDNIH1): atpA (Q0BQE6; by sequence model); atpD (Q0BQE8; by sequence model)
- Guillardia theta (Cryptophyte) (Cryptomonas phi): atpA (O78475; by sequence model); atpB (O78491; by sequence model)
- Haemophilus ducreyi (strain 35000HP / ATCC 700724): atpD (Q7VPP0; by sequence model); atpA (Q7VPP2; by sequence model)
- Haemophilus influenzae (strain 86-028NP): atpA (Q4QN62; by sequence model); atpD (Q4QN64; by sequence model)
- Haemophilus influenzae (strain ATCC 51907 / DSM 11121 / KW20 / Rd): atpA (P43714; by sequence model); atpD (P43715; by sequence model)
- Haemophilus influenzae (strain PittEE): atpA (A5UA09; by sequence model); atpD (A5UA11; by sequence model)
- Haemophilus influenzae (strain PittGG): atpD (A5UGY9; by sequence model); atpA (A5UGZ1; by sequence model)
- Hahella chejuensis (strain KCTC 2396): atpA2 (Q2S6N9; by sequence model); atpD (Q2S6P1; by sequence model); atpA1 (Q2SNG7; by sequence model)
- Halalkalibacterium halodurans (strain ATCC BAA-125 / DSM 18197 / FERM 7344 / JCM 9153 / C-125) (Bacillus halodurans): atpA (Q9K6H3; by sequence model); atpD (Q9K6H5; by sequence model)
- Haloarcula marismortui (strain ATCC 43049 / DSM 3752 / JCM 8966 / VKM B-1809) (Halobacterium marismortui): atpA (Q5UXY8; by sequence model)
- Halobacterium salinarum (strain ATCC 29341 / DSM 671 / R1): atpA (B0R755; by sequence model)
- Halobacterium salinarum (strain ATCC 700922 / JCM 11081 / NRC-1) (Halobacterium halobium): atpA (Q9HNE3; by sequence model)
- Haloferax volcanii (strain ATCC 29605 / DSM 3757 / JCM 8879 / NBRC 14742 / NCIMB 2012 / VKM B-1768 / DS2) (Halobacterium volcanii): atpA (Q48332; by sequence model)
- Haloquadratum walsbyi (strain DSM 16790 / HBSQ001): atpA (Q18FB7; by sequence model)
- Halorhodospira halophila (strain DSM 244 / SL1) (Ectothiorhodospira halophila (strain DSM 244 / SL1)): atpD (A1WZT1; by sequence model); atpA (A1WZT3; by sequence model)
- Halothermothrix orenii (strain H 168 / OCM 544 / DSM 9562): atpA (B8CZ12; by sequence model); atpA (B8CZG8; by sequence model)
- Helianthus annuus (Common sunflower): YMF19 (P41248); atpB (Q1KXV2; by sequence model); atpA (Q1KXW5; by sequence model)
- Helicobacter acinonychis (strain Sheeba): atpD (Q17Y78; by sequence model); atpA (Q17Y80; by sequence model)
- Helicobacter hepaticus (strain ATCC 51449 / 3B1): atpD (Q7VJ21; by sequence model); atpA (Q7VJ23; by sequence model)
- Helicobacter pylori (strain ATCC 700392 / 26695) (Campylobacter pylori): fliI (O07025; by sequence model); atpA (P55987; by sequence model); atpD (P55988; by sequence model)
- Helicobacter pylori (strain DSM 105292 / G27): atpD (B5Z8D0; by sequence model); atpA (B5Z8D2; by sequence model)
- Helicobacter pylori (strain HPAG1): atpA (Q1CSD3; by sequence model); atpD (Q1CSD5; by sequence model)
- Helicobacter pylori (strain J99 / ATCC 700824) (Campylobacter pylori J99): fliI (Q9ZJJ3; by sequence model); atpA (Q9ZK79; by sequence model); atpD (Q9ZK81; by sequence model)
- Helicobacter pylori (strain P12): atpD (B6JMX2; by sequence model); atpA (B6JMX4; by sequence model)
- Helicobacter pylori (strain Shi470): atpA (B2UUP2; by sequence model)
- Heliobacterium modesticaldum (strain ATCC 51547 / Ice1): atpD (B0THN2; by sequence model); atpA (B0THN4; by sequence model)
- Hemicentrotus pulcherrimus (Sea urchin) (Strongylocentrotus pulcherrimus): (Q25117)
- Herminiimonas arsenicoxydans: atpD (A4GAG9; by sequence model); atpA (A4GAH1; by sequence model)
- Herpetosiphon aurantiacus (Herpetosiphon giganteus): atpD (P42466; by sequence model)
- Herpetosiphon aurantiacus (strain ATCC 23779 / DSM 785 / 114-95): atpA (A9AVV2; by sequence model); atpD (A9AVV4; by sequence model)
- Hevea brasiliensis (Para rubber tree) (Siphonia brasiliensis): ATPB (P29685)
- Histophilus somni (strain 129Pt) (Haemophilus somnus): atpA (Q0I5X1; by sequence model); atpD (Q0I5X3; by sequence model)
- Histophilus somni (strain 2336) (Haemophilus somnus): atpD (B0UWG5; by sequence model); atpA (B0UWG7; by sequence model)
- Homo sapiens (Human): ATP5F1B (P06576; physiological direction right-to-left; curator inference; PMID:25168243, PMID:37244256); ATP6V1A (P38606; by similarity)
- Hordeum vulgare (Barley): atpA (A1E9I8; by sequence model); atpB (P00828; by sequence model); (Q40002)
- Huperzia lucidula (Shining clubmoss) (Lycopodium lucidulum): atpB (Q5SCV8; by sequence model); atpA (Q5SCX6; by sequence model)
- Hyacinthoides non-scripta (English bluebell) (Hyacinthus non-scriptus): atpB (Q85V26; by sequence model)
- Hyacinthus orientalis (Common hyacinth): atpB (Q85V28; by sequence model)
- Hydrogenobaculum sp. (strain Y04AAS1): atpA (B4U989; by sequence model)
- Hydrogenovibrio crunogenus (strain DSM 25203 / XCL-2) (Thiomicrospira crunogena): atpA (Q31DL8; by sequence model); atpD (Q31DM0; by sequence model)
- Hyophorbe lagenicaulis (Bottle palm): atpB (Q9BA84; by sequence model)
- Hyperthermus butylicus (strain DSM 5456 / JCM 9403 / PLM1-5): atpA (A2BKX6; by sequence model)
- Hyphaene coriacea (Ilala palm): atpB (Q7HHY5; by sequence model)
- Hyphomonas neptunium (strain ATCC 15444): atpA (Q0C0Z8; by sequence model); atpD (Q0C100; by sequence model)
- Hypolepis hostilis (Fern) (Cheilanthes hostilis): atpB (O03070; by sequence model)
- Idiomarina loihiensis (strain ATCC BAA-735 / DSM 15497 / L2-TR): atpA (Q5QZI4; by sequence model); atpD (Q5QZI6; by sequence model)
- Idiospermum australiense (Ribbonwood tree) (Calycanthus australiensis): atpB (Q9MRF3; by sequence model)
- Ignicoccus hospitalis (strain KIN4/I / DSM 18386 / JCM 14125): atpA (A8AC29; by sequence model)
- Illicium oligandrum (Star anise): atpA (A6MMS9; by sequence model); atpB (A6MMV1; by sequence model)
- Ipomoea aquatica (Water spinach) (Ipomoea reptans): atpB (Q8MBQ1; by sequence model)
- Ipomoea batatas (Sweet potato) (Convolvulus batatas): atpB (P07137; by sequence model)
- Ipomoea coccinea (Scarlet morning-glory) (Quamoclit coccinea): atpB (Q8MBQ4; by sequence model)
- Ipomoea obscura (Obscure morning glory) (Convolvulus obscurus): atpB (Q7H8L9; by sequence model)
- Ipomoea purpurea (Common morning glory) (Pharbitis purpurea): atpA (A7Y3A4; by sequence model); atpB (A7Y3E6; by sequence model)
- Ipomoea quamoclit (Cypress vine) (Convolvulus pennatus): atpB (Q8MBQ3; by sequence model)
- Ipomoea setosa (Brazilian morning glory): atpB (Q7H8M1; by sequence model)
- Ipomoea wrightii (Wright's morning glory): atpB (Q8MBQ2; by sequence model)
- Jannaschia sp. (strain CCS1): atpD (Q28TJ6; by sequence model); atpA (Q28TJ8; by sequence model)
- Janthinobacterium sp. (strain Marseille) (Minibacterium massiliensis): atpD (A6T470; by sequence model); atpA (A6T472; by sequence model)
- Jasminum nudiflorum (Winter jasmine): atpB (Q06RC2; by sequence model); atpA (Q06RE6; by sequence model)
- Karelsulcia muelleri (strain GWSS) (Sulcia muelleri): atpA (A8Z5R1; by sequence model); atpD (A8Z6C7; by sequence model)
- Kineococcus radiotolerans (strain ATCC BAA-149 / DSM 14245 / SRS30216): atpA (A6W7G7; by sequence model); atpD (A6W7G9; by sequence model)
- Klebsiella pneumoniae subsp. pneumoniae (strain ATCC 700721 / MGH 78578): atpD (A6TG36; by sequence model); atpA (A6TG38; by sequence model)
- Klebsiella variicola (strain 342) (Klebsiella pneumoniae): atpA (B5XZM2; by sequence model); atpD (B5XZM4; by sequence model)
- Kluyveromyces lactis (strain ATCC 8585 / CBS 2359 / DSM 70799 / NBRC 1267 / NRRL Y-1140 / WM37) (Yeast) (Candida sphaerica): ATP2 (P49376)
- Kocuria rhizophila (strain ATCC 9341 / DSM 348 / NBRC 103217 / DC2201): atpA (B2GLY8; by sequence model)
- Koribacter versatilis (strain Ellin345): atpA (Q1IIG6; by sequence model); atpD (Q1IIG8; by sequence model)
- Kosmotoga olearia (strain ATCC BAA-1733 / DSM 21960 / TBF 19.5.1): atpA (C5CIV6; by sequence model)
- Lachenalia pusilla (Cape cowslips) (Polyxena pusilla): atpB (Q85V35; by sequence model)
- Lachnoclostridium phytofermentans (strain ATCC 700394 / DSM 18823 / ISDg) (Clostridium phytofermentans): atpD (A9KK92; by sequence model); atpA (A9KK94; by sequence model)
- Lacticaseibacillus casei (Lactobacillus casei): atpD (Q03234; by sequence model)
- Lacticaseibacillus casei (strain BL23) (Lactobacillus casei): atpA (B3WDL6; by sequence model); atpD (B3WDL8; by sequence model)
- Lacticaseibacillus paracasei (strain ATCC 334 / BCRC 17002 / CCUG 31169 / CIP 107868 / KCTC 3260 / NRRL B-441) (Lactobacillus paracasei): atpD (Q03A18; by sequence model); atpA (Q03A20; by sequence model)
- Lactiplantibacillus plantarum (strain ATCC BAA-793 / NCIMB 8826 / WCFS1) (Lactobacillus plantarum): atpA (Q88UU1; by sequence model); atpD (Q88UU3; by sequence model)
- Lactobacillus acidophilus (strain ATCC 700396 / NCK56 / N2 / NCFM): atpD (Q5FKY0; by sequence model); atpA (Q5FKY2; by sequence model)
- Lactobacillus delbrueckii subsp. bulgaricus (strain ATCC 11842 / DSM 20081 / BCRC 10696 / JCM 1002 / NBRC 13953 / NCIMB 11778 / NCTC 12712 / WDCM 00102 / Lb 14): atpD (Q1GAW5; by sequence model); atpA (Q1GAW7; by sequence model)
- Lactobacillus delbrueckii subsp. bulgaricus (strain ATCC BAA-365 / Lb-18): atpD (Q04BA3; by sequence model); atpA (Q04BA5; by sequence model)
- Lactobacillus gasseri (strain ATCC 33323 / DSM 20243 / BCRC 14619 / CIP 102991 / JCM 1131 / KCTC 3163 / NCIMB 11718 / NCTC 13722 / AM63): atpA (Q042L3; by sequence model); atpD (Q042L5; by sequence model)
- Lactobacillus helveticus (strain DPC 4571): atpA (A8YUJ9; by sequence model); atpD (A8YUK1; by sequence model)
- Lactobacillus johnsonii (strain CNCM I-12250 / La1 / NCC 533): atpD (Q74K15; by sequence model); atpA (Q74K17; by sequence model)
- Lactococcus lactis subsp. cremoris (strain MG1363): atpD (A2RMI2; by sequence model); atpA (A2RMI4; by sequence model)
- Lactococcus lactis subsp. cremoris (strain SK11): atpA (Q02XA3; by sequence model); atpD (Q02XA5; by sequence model)
- Lactococcus lactis subsp. lactis (strain IL1403) (Streptococcus lactis): atpA (Q9CER8; by sequence model); atpD (Q9CES0; by sequence model)
- Lactuca sativa (Garden lettuce): atpB (Q332X1; by sequence model); atpA (Q332Y4; by sequence model)
- Laribacter hongkongensis (strain HLHK9): atpD (C1D5G2; by sequence model); atpA (C1D5G4; by sequence model)
- Latilactobacillus sakei subsp. sakei (strain 23K) (Lactobacillus sakei subsp. sakei): atpA (Q38WK3; by sequence model); atpD (Q38WK5; by sequence model)
- Lawsonia intracellularis (strain PHE/MN1-00): atpD (Q1MRB8; by sequence model); atpA (Q1MRB9; by sequence model)
- Legionella pneumophila (strain Corby): atpA1 (A5IFJ9; by sequence model); atpD (A5III3; by sequence model); atpA2 (A5III5; by sequence model)
- Legionella pneumophila (strain Lens): atpA (Q5WSG6; by sequence model); atpD (Q5WSG8; by sequence model)
- Legionella pneumophila (strain Paris): atpA2 (Q5X0P1; by sequence model); atpD (Q5X0P3; by sequence model); atpA1 (Q5X2Q3; by sequence model)
- Legionella pneumophila subsp. pneumophila (strain Philadelphia 1 / ATCC 33152 / DSM 7513): atpA2 (Q5ZR99; by sequence model); atpD (Q5ZRA1; by sequence model); atpA1 (Q5ZWN7; by sequence model)
- Leifsonia xyli subsp. xyli (strain CTCB07): atpD (Q6AG58; by sequence model); atpA (Q6AG60; by sequence model)
- Lemna minor (Common duckweed): atpA (A9L981; by sequence model); atpB (A9L9A3; by sequence model)
- Lepidium virginicum (Virginia pepperweed): atpA (A4QL91; by sequence model); atpB (A4QLB3; by sequence model)
- Leptospira biflexa serovar Patoc (strain Patoc 1 / ATCC 23582 / Paris): atpA (B0SLC6; by sequence model); atpD (B0SLC8; by sequence model)
- Leptospira biflexa serovar Patoc (strain Patoc 1 / Ames): atpA (B0SDA3; by sequence model); atpD (B0SDA5; by sequence model)
- Leptospira borgpetersenii serovar Hardjo-bovis (strain JB197): atpA (Q04S16; by sequence model); atpD (Q04S18; by sequence model)
- Leptospira borgpetersenii serovar Hardjo-bovis (strain L550): atpA (Q04ZU3; by sequence model); atpD (Q04ZU5; by sequence model)
- Leptospira interrogans serogroup Icterohaemorrhagiae serovar Lai (strain 56601): atpA (Q8F2J2; by sequence model); atpD (Q8F2J5; by sequence model)
- Leptospira interrogans serogroup Icterohaemorrhagiae serovar copenhageni (strain Fiocruz L1-130): atpD (Q72SX9; by sequence model); atpA (Q72SY1; by sequence model)
- Leptothrix cholodnii (strain ATCC 51168 / LMG 8142 / SP-6) (Leptothrix discophora (strain SP-6)): atpA (B1Y3S9; by sequence model)
- Leuconostoc citreum (strain KM20): atpD (B1MW85; by sequence model); atpA (B1MW87; by sequence model)
- Leuconostoc mesenteroides subsp. mesenteroides (strain ATCC 8293 / DSM 20343 / BCRC 11652 / CCM 1803 / JCM 6124 / NCDO 523 / NBRC 100496 / NCIMB 8023 / NCTC 12954 / NRRL B-1118 / 37Y): atpA (Q03V27; by sequence model); atpD (Q03V29; by sequence model)
- Levilactobacillus brevis (strain ATCC 367 / BCRC 12310 / CIP 105137 / JCM 1170 / LMG 11437 / NCIMB 947 / NCTC 947) (Lactobacillus brevis): atpA (Q03QY6; by sequence model); atpD (Q03QY8; by sequence model)
- Licuala grandis (Ruffled fan palm) (Pritchardia grandis): atpB (Q7HHY7; by sequence model)
- Ligilactobacillus salivarius (strain UCC118) (Lactobacillus salivarius): atpD (Q1WUC6; by sequence model); atpA (Q1WUC8; by sequence model)
- Limosilactobacillus fermentum (strain NBRC 3956 / LMG 18251) (Lactobacillus fermentum): atpA (B2GAU3; by sequence model)
- Limosilactobacillus reuteri (strain DSM 20016) (Lactobacillus reuteri): atpA (A5VIQ9; by sequence model); atpD (A5VIR1; by sequence model)
- Limosilactobacillus reuteri subsp. reuteri (strain JCM 1112) (Lactobacillus reuteri): atpA (B2G689; by sequence model); atpD (B2G691; by sequence model)
- Liriodendron tulipifera (Tuliptree) (Tulip poplar): atpA (Q0G9N4; by sequence model); atpB (Q9MU43; by sequence model)
- Listeria innocua serovar 6a (strain ATCC BAA-680 / CLIP 11262): atpA2 (Q927W2; by sequence model); atpD2 (Q927W4; by sequence model); atpD1 (Q92FG8; by sequence model); atpA1 (Q92FH0; by sequence model)

Enzyme classification: EC 7.1.2.2, H(+)-transporting two-sector ATPase
Cross-references: EcoCyc ATPSYN-RXN; MetaCyc ATPSYN-RXN
Rhea entry RHEA:57720. (part 2 of 4)
